Kinetic measurements of one enzymatic reaction
Abelson murine leukemia virus: non-specific protein-tyrosine kinase (EC 2.7.10.2), ABL (P00521). Source: Engineering the Substrate specificity of the Abl Tyrosine Kinase (PMID 9988744).
  - forward direction; cofactor Mg2+; recombinant; pH 7.5; Vmax/Km(Protein tyrosine) 0.0001783 l g^-1 s^-1, Km(Protein tyrosine) 0.0007 ± 0.0002 M, concentration(Protein tyrosine) 5e-05 to 0.002 M, concentration(Mg2+) 0.01 M, Vmax 1.25e-07 ± 1.5e-08 mol s^-1 g^-1, concentration(ATP) 0.0005 M
  - forward direction; cofactor Mg2+; recombinant; pH 7.5; concentration(Protein tyrosine) 5e-05 to 0.002 M, Km(Protein tyrosine) 0.0018 ± 0.0006 M, concentration(Mg2+) 0.01 M, Vmax 3.833e-08 ± 8.333e-09 mol s^-1 g^-1, concentration(ATP) 0.0005 M, Vmax/Km(Protein tyrosine) 2.167e-05 l g^-1 s^-1
  - forward direction; cofactor Mg2+; recombinant; pH 7.5; Km(Protein tyrosine) 0.0004 ± 0.0001 M, concentration(ATP) 0.0005 M, concentration(Mg2+) 0.01 M, concentration(Protein tyrosine) 5e-05 to 0.002 M, Vmax/Km(Protein tyrosine) 0.000105 l g^-1 s^-1, Vmax 4.167e-08 ± 5e-09 mol s^-1 g^-1
  - forward direction; cofactor Mg2+; recombinant; pH 7.5; concentration(Mg2+) 0.01 M, Vmax/Km(Protein tyrosine) 0.0001133 l g^-1 s^-1, Vmax 5.667e-08 ± 6.667e-09 mol s^-1 g^-1, concentration(Protein tyrosine) 5e-05 to 0.002 M, Km(Protein tyrosine) 0.0005 ± 0.0002 M, concentration(ATP) 0.0005 M
  - forward direction; cofactor Mg2+
  - forward direction; cofactor Mg2+; recombinant; pH 7.5; concentration(ATP) 0.0005 M, concentration(Mg2+) 0.01 M, concentration(Protein tyrosine) 5e-05 to 0.002 M, Km(Protein tyrosine) 0.0005 ± 0.0001 M, Vmax 1e-08 ± 1.667e-09 mol s^-1 g^-1, Vmax/Km(Protein tyrosine) 2e-05 l g^-1 s^-1
  - forward direction; cofactor Mg2+; recombinant; pH 7.5; concentration(Mg2+) 0.01 M, concentration(ATP) 0.0005 M, Km(Protein tyrosine) 0.0004 ± 5e-05 M, Vmax 8.167e-08 ± 8.333e-09 mol s^-1 g^-1, Vmax/Km(Protein tyrosine) 0.000205 l g^-1 s^-1, concentration(Protein tyrosine) 5e-05 to 0.002 M
  - forward direction; cofactor Mg2+; recombinant; pH 7.5; concentration(ATP) 0.0005 M, Km(Protein tyrosine) 0.0014 ± 0.0001 M, concentration(Mg2+) 0.01 M, Vmax/Km(Protein tyrosine) 2.167e-05 l g^-1 s^-1, Vmax 3e-08 ± 5e-09 mol s^-1 g^-1, concentration(Protein tyrosine) 5e-05 to 0.002 M
  - forward direction; cofactor Mg2+; recombinant; pH 7.5; concentration(ATP) 0.0005 M, concentration(Mg2+) 0.01 M, Vmax 1e-08 ± 1.667e-09 mol s^-1 g^-1, Km(Protein tyrosine) 0.0008 ± 0.0001 M, Vmax/Km(Protein tyrosine) 1.333e-05 l g^-1 s^-1, concentration(Protein tyrosine) 5e-05 to 0.002 M
  - forward direction; cofactor Mg2+; recombinant; pH 7.5; Km(Protein tyrosine) 0.0006 ± 0.0001 M, Vmax 6.833e-08 ± 6.667e-09 mol s^-1 g^-1, concentration(Protein tyrosine) 5e-05 to 0.002 M, concentration(ATP) 0.0005 M, concentration(Mg2+) 0.01 M, Vmax/Km(Protein tyrosine) 0.0001133 l g^-1 s^-1
Adeno-associated virus: receptor protein-tyrosine kinase (EC 2.7.10.1). Source: Protein tyrosine kinase activities of the epidermal growth factor receptor and ErbB proteins: correlation of oncogenic activation with altered kinetics (PMID 1314948).
  - forward direction; rate law Michaelis-Menten; recombinant; pH 7.4, 25 °C; Km(ATP) 6.2e-06 ± 1e-06 M, Vmax 2.565e-15 ± 1.033e-16 mol/s, concentration(ATP) 1e-06 to 0.000125 M
  - forward direction; rate law Michaelis-Menten; recombinant; pH 7.4, 25 °C; concentration(ATP) 1e-06 to 5e-05 M, Vmax 1.133e-16 ± 5e-18 mol/s, Km(ATP) 2.01e-05 ± 2.5e-06 M, concentration(Protein tyrosine) 7.5e-06 M
  - forward direction; rate law Michaelis-Menten; recombinant; pH 7.4, 25 °C; concentration(ATP) 5e-05 M, Km(Protein tyrosine) 2e-05 ± 5e-06 M, Vmax 4.5e-16 ± 3.333e-17 mol/s, concentration(Protein tyrosine) 1.6e-06 to 2.6e-05 M
Avian encephalomyelitis virus: receptor protein-tyrosine kinase (EC 2.7.10.1). Source: Protein tyrosine kinase activities of the epidermal growth factor receptor and ErbB proteins: correlation of oncogenic activation with altered kinetics (PMID 1314948).
  - forward direction; rate law Michaelis-Menten; recombinant; pH 7.4, 25 °C; Km(ATP) 3.3e-06 ± 4e-07 M, concentration(ATP) 1e-06 to 0.000125 M, Vmax 1.025e-15 ± 2e-17 mol/s
  - forward direction; rate law Michaelis-Menten; recombinant; pH 7.4, 25 °C; Km(ATP) 2.61e-05 ± 3.9e-06 M, concentration(ATP) 1e-06 to 5e-05 M, Vmax 1.133e-16 ± 5e-18 mol/s, concentration(Protein tyrosine) 7.5e-06 M
  - forward direction; rate law Michaelis-Menten; recombinant; pH 7.4, 25 °C; Vmax 4.167e-16 ± 8.333e-17 mol/s, Km(Protein tyrosine) 5.6e-05 ± 1.9e-05 M, concentration(ATP) 5e-05 M, concentration(Protein tyrosine) 1.6e-06 to 2.6e-05 M
  - forward direction; rate law Michaelis-Menten; recombinant; pH 7.4, 25 °C; concentration(Protein tyrosine) 3.2e-06 to 2.6e-05 M, concentration(ATP) 5e-05 M, Km(Protein tyrosine) 2.7e-05 ± 1.6e-05 M, Vmax 9.667e-17 ± 3.333e-17 mol/s
  - forward direction; rate law Michaelis-Menten; recombinant; pH 7.4, 25 °C; concentration(ATP) 5e-05 M, concentration(Protein tyrosine) 3.2e-06 to 2.6e-05 M, Km(Protein tyrosine) 1.8e-05 ± 2e-06 M, Vmax 5e-17 ± 3.333e-19 mol/s
Avian erythroblastosis virus: receptor protein-tyrosine kinase (EC 2.7.10.1). Source: Protein tyrosine kinase activities of the epidermal growth factor receptor and ErbB proteins: correlation of oncogenic activation with altered kinetics (PMID 1314948).
  - forward direction; rate law Michaelis-Menten; recombinant; pH 7.4, 25 °C; Vmax 8.5e-17 ± 3.333e-18 mol/s, concentration(Protein tyrosine) 7.5e-06 M, Km(ATP) 3.01e-05 ± 3.1e-06 M, concentration(ATP) 1e-06 to 5e-05 M
  - forward direction; rate law Michaelis-Menten; recombinant; pH 7.4, 25 °C; Km(Protein tyrosine) 4.8e-05 ± 1.8e-05 M, Vmax 5e-16 ± 1.167e-16 mol/s, concentration(ATP) 5e-05 M, concentration(Protein tyrosine) 1.6e-06 to 2.6e-05 M
Gallus gallus: receptor protein-tyrosine kinase (EC 2.7.10.1). Source: Protein tyrosine kinase activities of the epidermal growth factor receptor and ErbB proteins: correlation of oncogenic activation with altered kinetics (PMID 1314948).
  - forward direction; rate law Michaelis-Menten; recombinant; pH 7.4, 25 °C; concentration(ATP) 1e-06 to 0.000125 M, Km(ATP) 6.4e-06 ± 2.5e-06 M, Vmax 3.583e-16 ± 4.167e-17 mol/s
  - forward direction; rate law Michaelis-Menten; recombinant; pH 7.4, 25 °C; Km(ATP) 6e-06 ± 1e-06 M, concentration(ATP) 1e-06 to 0.000125 M, Vmax 2.567e-16 ± 1.667e-17 mol/s
  - forward direction; rate law Michaelis-Menten; recombinant; pH 7.4, 25 °C; Vmax 5.667e-17 ± 5e-18 mol/s, Km(ATP) 3.38e-05 ± 4.7e-06 M, concentration(ATP) 1e-06 to 0.000125 M
  - forward direction; rate law Michaelis-Menten; recombinant; pH 7.4, 25 °C; Vmax 1.5e-17 ± 1.167e-18 mol/s, Km(Protein tyrosine) 5e-07 ± 1e-06 M, concentration(ATP) 5e-05 M, concentration(Protein tyrosine) 1.6e-06 to 2.6e-05 M
  - forward direction; rate law Michaelis-Menten; recombinant; pH 7.4, 25 °C; concentration(Protein tyrosine) 3.2e-06 to 2.6e-05 M, Vmax 3e-17 ± 1.167e-18 mol/s, Km(Protein tyrosine) 7e-07 ± 2.4e-07 M, concentration(ATP) 5e-05 M
Homo sapiens: non-specific protein-tyrosine kinase (EC 2.7.10.2), INSR (P06213). Source: YMXM motifs of IRS-1 define substrate specificity of the insulin receptor kinase (PMID 1312712).
  - forward direction; activated by Insulin; rate law Michaelis-Menten; recombinant; 22 °C; concentration(Insulin) 3.25e-07 M, concentration(Protein tyrosine) 0 to 0.001 M, Vmax 5e-15 ± 1e-15 mol/s, concentration(unknown compound) 8e-10 M, Km(Protein tyrosine) 0.00014 ± 8.5e-05 M, kcat 0.14 s^-1, kcat/Km(Protein tyrosine) 1000 M^-1 s^-1, concentration(ATP) 5e-05 M
  - forward direction; activated by Insulin; rate law Michaelis-Menten; recombinant; 22 °C; concentration(unknown compound) 8e-10 M, kcat/Km(Protein tyrosine) 2100 M^-1 s^-1, concentration(Insulin) 3.25e-07 M, concentration(Protein tyrosine) 0 to 0.001 M, Km(Protein tyrosine) 7.3e-05 ± 1.5e-05 M, concentration(ATP) 5e-05 M, kcat 0.16 s^-1, Vmax 5e-15 ± 5e-16 mol/s
  - forward direction; activated by Insulin; rate law Michaelis-Menten; recombinant; 22 °C; Km(Protein tyrosine) 0.0003 ± 3e-05 M, kcat 0.73 s^-1, kcat/Km(Protein tyrosine) 2400 M^-1 s^-1, concentration(ATP) 5e-05 M, concentration(Protein tyrosine) 0 to 0.001 M, Vmax 2.333e-14 ± 1.167e-15 mol/s, concentration(unknown compound) 8e-10 M, concentration(Insulin) 3.25e-07 M
  - forward direction; activated by Insulin; rate law Michaelis-Menten; recombinant; 22 °C; concentration(ATP) 5e-05 M, concentration(Protein tyrosine) 0 to 0.001 M, Vmax 1.833e-14 ± 1.5e-15 mol/s, kcat/Km(Protein tyrosine) 6200 M^-1 s^-1, concentration(Insulin) 3.25e-07 M, concentration(unknown compound) 8e-10 M, Km(Protein tyrosine) 9e-05 ± 2e-05 M, kcat 0.57 s^-1
  - forward direction; activated by Insulin; rate law Michaelis-Menten; recombinant; 22 °C; concentration(Protein tyrosine) 0 to 0.001 M, concentration(Insulin) 3.25e-07 M, concentration(unknown compound) 8e-10 M, kcat 0.63 s^-1, concentration(ATP) 5e-05 M, Km(Protein tyrosine) 6e-05 ± 8e-06 M, kcat/Km(Protein tyrosine) 1e+04 M^-1 s^-1, Vmax 2e-14 ± 1e-15 mol/s
  - forward direction; activated by Insulin; rate law Michaelis-Menten; recombinant; 22 °C; concentration(Insulin) 3.25e-07 M, Vmax 2.667e-14 ± 2e-15 mol/s, concentration(Protein tyrosine) 0 to 0.001 M, kcat/Km(Protein tyrosine) 9700 M^-1 s^-1, Km(Protein tyrosine) 8.6e-05 ± 1.6e-05 M, concentration(ATP) 5e-05 M, concentration(unknown compound) 8e-10 M, kcat 0.83 s^-1
  - forward direction; activated by Insulin; rate law Michaelis-Menten; recombinant; 22 °C; kcat/Km(Protein tyrosine) 2e+04 M^-1 s^-1, Vmax 1.5e-14 ± 1e-15 mol/s, Km(Protein tyrosine) 2.4e-05 ± 2.9e-06 M, concentration(ATP) 5e-05 M, kcat 0.47 s^-1, concentration(Insulin) 3.25e-07 M, concentration(Protein tyrosine) 0 to 0.001 M, concentration(unknown compound) 8e-10 M
  - forward direction; activated by Insulin; rate law Michaelis-Menten; recombinant; 22 °C; Km(Protein tyrosine) 6.1e-05 ± 2.9e-05 M, kcat/Km(Protein tyrosine) 1.5e+04 M^-1 s^-1, concentration(unknown compound) 8e-10 M, Vmax 2.833e-14 ± 5e-15 mol/s, kcat 0.89 s^-1, concentration(Insulin) 3.25e-07 M, concentration(Protein tyrosine) 0 to 0.001 M, concentration(ATP) 5e-05 M
  - forward direction; activated by Insulin; rate law Michaelis-Menten; recombinant; 22 °C; Km(Protein tyrosine) 3.4e-05 ± 8.8e-06 M, kcat 0.73 s^-1, Vmax 2.333e-14 ± 1.833e-15 mol/s, concentration(ATP) 5e-05 M, kcat/Km(Protein tyrosine) 2.1e+04 M^-1 s^-1, concentration(unknown compound) 8e-10 M, concentration(Insulin) 3.25e-07 M, concentration(Protein tyrosine) 0 to 0.001 M
  - forward direction; activated by Insulin; rate law Michaelis-Menten; recombinant; 22 °C; kcat/Km(Protein tyrosine) 65 M^-1 s^-1, kcat 0.21 s^-1, concentration(Insulin) 3.25e-07 M, Km(Protein tyrosine) 0.0032 ± 0.0006 M, concentration(Protein tyrosine) 0 to 0.001 M, concentration(unknown compound) 8e-10 M, Vmax 6.667e-15 ± 6.667e-16 mol/s, concentration(ATP) 5e-05 M
  - forward direction; activated by Insulin; rate law Michaelis-Menten; recombinant; 22 °C; concentration(Insulin) 3.25e-07 M, kcat/Km(Protein tyrosine) 8100 M^-1 s^-1, Vmax 6.5e-14 ± 1e-14 mol/s, Km(Protein tyrosine) 0.00025 ± 6.9e-05 M, concentration(unknown compound) 8e-10 M, concentration(Protein tyrosine) 0 to 0.001 M, concentration(ATP) 5e-05 M, kcat 2 s^-1
  - forward direction; activated by Insulin; rate law Michaelis-Menten; recombinant; 22 °C; concentration(ATP) 5e-05 M, concentration(unknown compound) 8e-10 M, concentration(Protein tyrosine) 0 to 0.001 M, Km(Protein tyrosine) 8e-05 ± 1.5e-05 M, kcat/Km(Protein tyrosine) 5900 M^-1 s^-1, concentration(Insulin) 3.25e-07 M, Vmax 1.5e-14 ± 1.167e-15 mol/s, kcat 0.47 s^-1
  - forward direction; activated by Insulin; rate law Michaelis-Menten; recombinant; 22 °C; Km(Protein tyrosine) 0.00025 ± 8e-05 M, concentration(unknown compound) 8e-10 M, concentration(Protein tyrosine) 0 to 0.001 M, concentration(ATP) 5e-05 M, Vmax 4.5e-14 ± 7.333e-15 mol/s, concentration(Insulin) 3.25e-07 M, kcat/Km(Protein tyrosine) 5600 M^-1 s^-1, kcat 1.4 s^-1
  - forward direction; activated by Insulin; rate law Michaelis-Menten; recombinant; 22 °C; concentration(Insulin) 3.25e-07 M, concentration(Protein tyrosine) 0 to 0.001 M, Vmax 2.167e-14 ± 2e-15 mol/s, kcat/Km(Protein tyrosine) 2.8e+04 M^-1 s^-1, Km(Protein tyrosine) 2.4e-05 ± 7.1e-06 M, kcat 0.68 s^-1, concentration(unknown compound) 8e-10 M, concentration(ATP) 5e-05 M
  - forward direction; activated by Insulin; rate law Michaelis-Menten; recombinant; 22 °C; Km(Protein tyrosine) 0.00037 ± 0.00011 M, concentration(unknown compound) 8e-10 M, kcat 0.63 s^-1, concentration(Protein tyrosine) 0 to 0.001 M, concentration(Insulin) 3.25e-07 M, concentration(ATP) 5e-05 M, kcat/Km(Protein tyrosine) 1700 M^-1 s^-1, Vmax 2e-14 ± 2.167e-15 mol/s
Rattus norvegicus: non-specific serine/threonine protein kinase (EC 2.7.11.1), Chek1 (Q91ZN7). Source: A novel non-catalytic mechanism employed by the C-terminal Src-homologous kinase to inhibit Src-family kinase activity (PMID 14985335).
  - forward direction; rate law Michaelis-Menten; recombinant; pH 7, 30 °C; concentration(ATP) 0.0001 M, concentration(Protein tyrosine) 0 to 0.0016 M, concentration(unknown compound) 9e-07 M, Km(Protein tyrosine) 0.0011 ± 0.0001 M, Vmax 2.75e-07 ± 2.333e-08 mol s^-1 g^-1

Reaction: ATP + Protein tyrosine <-> ADP + Protein tyrosine phosphate (SABIO-RK)